N(2)-(1-hydroxy-2-oxoethyl)-GMP (cpd38122) in ModelSEED biochemistry

formula C12H14N5O10P, charge -2; SMILES O=CC(O)N=c1[nH]c(=O)c2ncn([C@@H]3O[C@H](COP(=O)([O-])[O-])[C@@H](O)[C@H]3O)c2[nH]1; InChIKey BVTOKVVYWXWDHK-VXSOYKKHSA-L

ChEBI 141576

Consumed in:
- N(2)-(1-hydroxy-2-oxoethyl)-GMP => GMP + Glyoxal (rxn54252)
- H2O + N(2)-(1-hydroxy-2-oxoethyl)-GMP => H+ + GMP + Glycolate (rxn54268)